Glycine biosynthesis in Helicobacter pylori (strain J99 / ATCC 700824) (Campylobacter pylori J99)

Class: Amino-acid biosynthesis

Sub-pathway: glycine from L-serine
Step 1 of 1: Serine hydroxymethyltransferase, gene glyA (jhp_0171), UniProt Q9ZMP7, EC 2.1.2.1
  (6R)-5,10-methylene-5,6,7,8-tetrahydrofolate + glycine + H2O = (6S)-5,6,7,8-tetrahydrofolate + L-serine [RHEA:15481]
  Cofactors: pyridoxal 5'-phosphate
  Location: Cytoplasm
  Function: Catalyzes the reversible interconversion of serine and glycine with tetrahydrofolate (THF) serving as the one-carbon carrier. This reaction serves as the major source of one-carbon groups required for the biosynthesis of purines, thymidylate, methionine, and other important biomolecules. Also exhibits THF-independent aldolase activity toward beta-hydroxyamino acids, producing glycine and aldehydes, via a retro-aldol mechanism.
  Evidence for the pathway: by sequence model
